Ferroptosis signaling pathway
Ferroptosis: a key driver and therapeutic target in the pathogenesis of acute respiratory distress syndrome. Mingjun Yao, et al. Front Immunol. 2025;16(NA). PMC12321553, F1

Ferroptosis signaling pathway. The main elements and interactions of ferroptosis, a type of controlled cell death marked by iron-dependent lipid peroxidation, are depicted in this figure. The pathway includes lipid oxidation (e.g., ALOX, LPCAT3), glutathione metabolism (e.g., GSH/GSSG, GPX4), and iron metabolism (e.g., transferrin receptor, ferroportin). Ferroptosis modulation is greatly aided by regulatory proteins like as Nrf2, p53, and SLC7A11. Additionally shown are ferroptosis inducers (like RSL3) and inhibitors (like Fer-1), emphasizing the harmony between pro- and anti-ferroptotic elements

Text mining of the figure suggests these Homo sapiens genes: SLC7A11, NCOA4, ATG5, ATG7, G6PD, PGD, HSPB1, IREB2, LPCAT3, CISD1, ADA, ACSL4, GPX4, AKR1C2, AKR1C3, AKR1C1
